UDP-3-O-(beta-hydroxymyristoyl)-D-glucosamine (cpd03584) in ModelSEED biochemistry

formula C29H50N3O18P2, charge -1, mass 790.0; SMILES CCCCCCCCCCC[C@@H](O)CC(=O)O[C@@H]1[C@@H]([NH3+])[C@@H](OP(=O)([O-])OP(=O)([O-])OC[C@H]2O[C@@H](n3ccc(=O)[nH]c3=O)[C@H](O)[C@@H]2O)O[C@H](CO)[C@H]1O; InChIKey ZFPNNOXCEDQJQS-SSVOXRMNSA-M

Synonyms: UDP-3-O-(3-hydroxytetradecanoyl)-D-glucosamine; UDP-3-O-(3-hydroxytetradecanoyl)glucosamine; UDP-3-O-(3-hydroxymyristoyl)-alpha-D-glucosamine; UDP-3-O-[(3R)-3-hydroxymyristoyl]-D-glucosamine; UDP-3-O-[(3R)-3-hydroxymyristoyl]-alpha-D-glucosamine; UDP-3-O-[(3R)-3-hydroxytetradecanoyl]-alpha-D-glucosamine

KEGG C06022; MetaCyc UDP-OHMYR-GLUCOSAMINE; ChEBI 71573; BiGG u3hga

Formed in:
- H2O + UDP-3-O-(beta-hydroxymyristoyl)-N-acetylglucosamine <=> Acetate + UDP-3-O-(beta-hydroxymyristoyl)-D-glucosamine (rxn03146, EC 3.5.1.108)
- UDP-2,3-bis(3-hydroxytetradecanoyl)glucosamine + ACP <=> UDP-3-O-(beta-hydroxymyristoyl)-D-glucosamine + HMA (rxn06723, EC 2.3.1.191)
Consumed in:
- UDP-3-O-(beta-hydroxymyristoyl)-D-glucosamine + 3-hydroxyacyl-acp <=> UDP-2,3-bis(3-hydroxytetradecanoyl)glucosamine + ACP (rxn12333)
- UDP-3-O-(beta-hydroxymyristoyl)-D-glucosamine + (3R)-hydroxytetradecanoyl-[ACP] <=> H+ + UDP-2,3-bis(3-hydroxytetradecanoyl)glucosamine + ACP (rxn49166)